Caption: A potential model for estradiol-induced GCH1 transcription in PAECs. E2 at the cell surface interacts with membrane receptors (ER-α/ER-β) leading to the activation of eNOS and increased NO generation. The NO, either directly or indirectly, leads to the activation of the membrane-associated adenylate cyclase (AC). Activated AC converts ATP to cAMP leading to the dissociation of the inactive tetrameric PKA complex into the active catalytic (C) and the regulatory (R) subunits. The catalytic subunit then shuttles into the nucleus and phosphorylates (P) and activates the transcription factor, CREB. Phosphorylated CREB can then interact with the CRE of the GCH1 gene to activate transcription. Estradiol may also stimulate PTS or SR gene transcription through the same PKA-CREB pathway.
Paper: Estradiol Increases Guanosine 5′-Triphosphate Cyclohydrolase Expression Via the Nitric Oxide-Mediated Activation of Cyclic Adenosine 5′-Monophosphate Response Element Binding Protein. Xutong Sun, et al. Endocrinology. 2009 Aug;150(8):3742-3752. PMC2717883, Figure 6
Pathway figure: A potential model for estradiol-induced GCH1 transcription in PAECs
